Sink reaction in Acetobacter tropicalis
Subsystem of Ankrah2021 - Genome scale metabolic model of Drosophila gut microbe Acetobacter tropicalis (BioModels MODEL2002040004), a genome-scale metabolic model of Acetobacter tropicalis. It holds 3 reactions.

Boundary reactions, cytoplasm, leaves the system: Dialurate; S-Adenosyl-4-methylthio-2-oxobutanoate; 5'-deoxyribose.